Caption: Phenylpropanoid and Flavonoid biosynthesis pathway. Genes, proteins, and metabolites with differential abundance involved in phenylpropanoid and flavonoid biosynthesis metabolism were mapped to the corresponding metabolic pathways in KEGG.
Paper: Multiomics Analyses of Two Sorghum Cultivars Reveal the Molecular Mechanism of Salt Tolerance. Genzeng Ren, et al. Front Plant Sci. 2022;13:886805. PMC9168679, F7
Pathway figure: Multiomics Analyses of Two Sorghum Cultivars Reveal the Molecular Mechanism of Salt Tolerance
